Reaction: H+ + NADPH + Cytochrome c <-> NADP+ + Reduced cytochrome c (SABIO-RK)

Arabidopsis thaliana: NADPH---hemoprotein reductase (EC 1.6.2.4), ATR1 (Q9SB48). Source: Differential redox and electron-transfer properties of purified yeast, plant and human NADPH-cytochrome P-450 reductases highly modulate cytochrome P-450 activities (PMID 9990323).
  Cytochrome c + NADPH + H+ => Reduced cytochrome c + NADP+; cofactor Riboflavin-5-phosphate, FAD; recombinant; 25 °C; kcat 213 ± 20 s^-1, concentration(NADPH) 0.00014 M, Km(Cytochrome c) 1.7e-05 ± 2e-06 M, Km(NADPH) 2.2e-06 ± 3e-07 M, concentration(Cytochrome c) 0 to 0.0001 M
Arabidopsis thaliana: NADPH---hemoprotein reductase (EC 1.6.2.4), ATR2 (Q9SUM3). Source: Differential redox and electron-transfer properties of purified yeast, plant and human NADPH-cytochrome P-450 reductases highly modulate cytochrome P-450 activities (PMID 9990323).
  Cytochrome c + NADPH + H+ => Reduced cytochrome c + NADP+; cofactor Riboflavin-5-phosphate, FAD; recombinant; 25 °C; kcat 14 ± 2 s^-1, concentration(NADPH) 0.00014 M, Km(Cytochrome c) 1.6e-05 ± 3e-06 M, concentration(Cytochrome c) 0 to 0.0001 M
Bacillus licheniformis: unspecific monooxygenase (EC 1.14.14.1), cypE (Q65GU6). Source: Cloning, expression and characterisation of CYP102A7, a self-sufficient P450 monooxygenase from Bacillus licheniformis (PMID 18483737).
  H+ + Cytochrome c + NADPH => Reduced cytochrome c + NADP+; rate law Michaelis-Menten; recombinant; pH 7.5; concentration(Cytochrome c) 4e-07 to 0.0001 M, concentration(NADPH) 0.0001 M, kcat 122.4 ± 2.367 s^-1, concentration(unknown compound) 4.8e-10 M, Km(Cytochrome c) 4.1e-06 ± 5e-07 M
Bacillus subtilis: unspecific monooxygenase (EC 1.14.14.1), cypB (O08336). Source: Expression, purification, and characterization of Bacillus subtilis cytochromes P450 CYP102A2 and CYP102A3: flavocytochrome homologues of P450 BM3 from Bacillus megaterium (PMID 15122913).
  H+ + NADPH + Cytochrome c => Reduced cytochrome c + NADP+; rate law Michaelis-Menten; recombinant; pH 7.4, 30 °C; Km(Cytochrome c) 1.09e-05 ± 8e-07 M, kcat 58.67 ± 1 s^-1, concentration(NADPH) 0.0002 M, concentration(Cytochrome c) 0 to 0.0002 M, concentration(unknown compound) 1e-09 to 5e-09 M
  H+ + NADPH + Cytochrome c => NADP+ + Reduced cytochrome c; rate law Michaelis-Menten; recombinant; pH 7.4, 30 °C; Km(NADPH) 5.1e-06 ± 5e-07 M, concentration(unknown compound) 1e-08 to 1e-07 M, concentration(NADPH) 0.0002 M, kcat 58.83 ± 1.333 s^-1, concentration(Cytochrome c) 0 to 0.0002 M
Bacillus subtilis: unspecific monooxygenase (EC 1.14.14.1), cypD (O08394). Source: Expression, purification, and characterization of Bacillus subtilis cytochromes P450 CYP102A2 and CYP102A3: flavocytochrome homologues of P450 BM3 from Bacillus megaterium (PMID 15122913).
  NADPH + H+ + Cytochrome c => NADP+ + Reduced cytochrome c; rate law Michaelis-Menten; recombinant; pH 7.4, 30 °C; Km(Cytochrome c) 6.9e-06 ± 4e-07 M, concentration(NADPH) 0.0002 M, concentration(unknown compound) 1e-09 to 5e-09 M, kcat 190 ± 3 s^-1, concentration(Cytochrome c) 0 to 0.0002 M
  Cytochrome c + NADPH + H+ => Reduced cytochrome c + NADP+; rate law Michaelis-Menten; recombinant; pH 7.4, 30 °C; kcat 192.7 ± 3.333 s^-1, Km(NADPH) 3.6e-06 ± 3e-07 M, concentration(unknown compound) 1e-08 to 1e-07 M, concentration(Cytochrome c) 0 to 0.0002 M, concentration(NADPH) 0.0002 M
Candida tropicalis: NADPH---hemoprotein reductase (EC 1.6.2.4), NCP1 (P37201). Source: NADPH-cytochrome c reductase of Candida tropicalis grown on alkane (PMID 107026).
  H+ + Cytochrome c + NADPH => Reduced cytochrome c + NADP+; rate law Michaelis-Menten; pH 7.8, 30 °C; kcat 101.7 s^-1, concentration(unknown compound) 0.0015 mg/ml, concentration(Cytochrome c) 2e-06 to 2.5e-05 M, Km(Cytochrome c) 4.55e-06 M, concentration(NADPH) 0.0003 M, Vmax 0.001517 mol s^-1 g^-1
  H+ + Cytochrome c + NADPH => NADP+ + Reduced cytochrome c; rate law Michaelis-Menten; pH 7.8, 30 °C; concentration(Cytochrome c) 4e-05 M, concentration(NADPH) 7.69e-06 to 0.0001 M, Vmax 0.0008333 mol s^-1 g^-1, concentration(unknown compound) 0.0015 mg/ml, Km(NADPH) 2.9e-05 M
  NADPH + Cytochrome c + H+ => Reduced cytochrome c + NADP+; rate law Michaelis-Menten; pH 7.8, 30 °C; Km(Cytochrome c) 4.3e-06 M, concentration(NADPH) 0.0003 M, concentration(Cytochrome c) 2e-06 to 2.5e-05 M, concentration(unknown compound) 0.0015 mg/ml
  Cytochrome c + H+ + NADPH => Reduced cytochrome c + NADP+; rate law Michaelis-Menten; pH 7.8, 30 °C; Km(NADPH) 3.3e-05 M, concentration(Cytochrome c) 4e-05 M, concentration(NADPH) 7.69e-06 to 0.0001 M, concentration(unknown compound) 0.0015 mg/ml
  H+ + Cytochrome c + NADPH => NADP+ + Reduced cytochrome c; rate law Product inhibition; pH 7.8, 30 °C; concentration(NADP+) 0 to 5e-05 M, Ki(NADP+) 1.4e-05 M
Gallus gallus: NADPH---hemoprotein reductase (EC 1.6.2.4). Source: NADPH-cytochrome c reductase in outer membrane of kidney mitochondria. Purification and properties (PMID 219782).
  NADPH + H+ + Cytochrome c => Reduced cytochrome c + NADP+; tissue kidney; rate law Michaelis-Menten; pH 7.4, 22 °C; Vmax 1.314e-05 mol s^-1 g^-1, Km(NADPH) 1.7e-06 M, concentration(NADPH) 5e-07 to 2e-05 M, concentration(Cytochrome c) 3e-06 to 1.2e-05 M
  H+ + NADPH + Cytochrome c => NADP+ + Reduced cytochrome c; tissue kidney; rate law Michaelis-Menten; pH 7.4, 22 °C; concentration(NADPH) 0.005 M, concentration(Cytochrome c) 3.03e-06 to 2.5e-05 M, Km(Cytochrome c) 3.4e-06 M, Vmax 1.314e-05 mol s^-1 g^-1
  NADPH + Cytochrome c + H+ => NADP+ + Reduced cytochrome c; tissue kidney; rate law Michaelis-Menten; pH 7.4, 22 °C; concentration(NADPH) 2.35e-06 to 4e-05 M, Km(NADPH) 5.5e-06 M, concentration(Cytochrome c) 3e-06 to 6e-06 M
  H+ + NADPH + Cytochrome c => Reduced cytochrome c + NADP+; tissue kidney; rate law Michaelis-Menten; pH 7.4, 22 °C; concentration(NADPH) 0.005 M, Km(Cytochrome c) 1.05e-05 M, concentration(Cytochrome c) 8e-06 to 2e-05 M
Gallus gallus: NADPH---hemoprotein reductase (EC 1.6.2.4), POR (E1AVU6). Source: NADPH-cytochrome P450 oxidoreductase from the chicken (Gallus gallus): sequence characterization, functional expression and kinetic study (PMID 20728568).
  NADPH + Cytochrome c + H+ => NADP+ + Reduced cytochrome c; tissue liver; rate law Ping Pong; recombinant; pH 7.7, 37 °C; Km(NADPH) 2.4e-06 ± 3e-07 M, concentration(Cytochrome c) 0 to 5e-05 M, concentration(NADPH) 0 to 0.0001 M, concentration(unknown compound) 0.001 to 0.01 mg/ml, Km(Cytochrome c) 2.19e-05 ± 2.3e-06 M
Homo sapiens: NADPH---hemoprotein reductase (EC 1.6.2.4), POR (P16435). Source: Differential redox and electron-transfer properties of purified yeast, plant and human NADPH-cytochrome P-450 reductases highly modulate cytochrome P-450 activities (PMID 9990323).
  H+ + Cytochrome c + NADPH => Reduced cytochrome c + NADP+; cofactor FAD, Riboflavin-5-phosphate; recombinant; 25 °C; concentration(NADPH) 0.00014 M, Km(NADPH) 4.6e-07 ± 5e-08 M, kcat 48 ± 10 s^-1, Km(Cytochrome c) 3.2e-05 ± 3e-06 M, concentration(Cytochrome c) 0 to 0.0001 M
Pisum sativum: ferredoxin---NADP+ reductase (EC 1.18.1.2), PETH (P10933). Source: Reduction of the pea ferredoxin-NADP(H) reductase catalytic efficiency by the structuring of a carboxyl-terminal artificial metal binding site (PMID 17105208).
  NADPH + H+ + Cytochrome c => Reduced cytochrome c + NADP+; cofactor FAD
  Cytochrome c + H+ + NADPH => NADP+ + Reduced cytochrome c; cofactor FAD
  Cytochrome c + NADPH + H+ => Reduced cytochrome c + NADP+; inhibited by Zn2+; cofactor FAD
Rattus norvegicus: cytochrome-b5 reductase (EC 1.6.2.2), Cyb5r4 (Q68EJ0). Source: Heterologous expression of an endogenous rat cytochrome b(5)/cytochrome b(5) reductase fusion protein: identification of histidines 62 and 85 as the heme axial ligands (PMID 11913972).
  NADPH + Cytochrome c + H+ => Reduced cytochrome c + NADP+; tissue liver; rate law Michaelis-Menten; recombinant; pH 7, 25 °C; Km(NADPH) 1.1e-06 ± 4e-07 M, concentration(NADPH) 0 to 0.0001 M, Vmax 8.333 mol s^-1 mol^-1, concentration(Cytochrome c) 0.00015 M, specific enz. activity 4.667e-05 mol s^-1 g^-1, kcat 8.3 ± 1.9 s^-1
  Cytochrome c + H+ + NADPH => Reduced cytochrome c + NADP+; tissue liver; rate law Michaelis-Menten; recombinant; pH 7, 25 °C; concentration(Cytochrome c) 0 to 0.00015 M, kcat 8.3 ± 1.9 s^-1, concentration(NADPH) 0.0001 M, Km(Cytochrome c) 7.3e-06 ± 6e-07 M
Rattus norvegicus: NADPH---hemoprotein reductase (EC 1.6.2.4), Por (P00388). Source: Differential contributions of NADPH-cytochrome P450 oxidoreductase FAD binding site residues to flavin binding and catalysis (PMID 11022049).
  H+ + NADPH + Cytochrome c => Reduced cytochrome c + NADP+; tissue liver; recombinant; pH 7.7, 28 °C; concentration(NADPH) 5e-05 M, specific enz. activity 0.0009567 ± 0.0001183 mol s^-1 g^-1, concentration(Cytochrome c) 6.5e-05 M, Km(Cytochrome c) 1.63e-05 ± 7e-07 M, Km(NADPH) 6.2e-06 ± 7e-07 M
  Cytochrome c + H+ + NADPH => NADP+ + Reduced cytochrome c; tissue liver; Km(NADPH) 4.1e-06 ± 6e-07 M, Km(Cytochrome c) 1.63e-05 ± 9e-07 M, specific enz. activity 2.833e-06 ± 3.333e-07 mol s^-1 g^-1, concentration(NADPH) 5e-05 M, concentration(Cytochrome c) 6.5e-05 M
  Cytochrome c + NADPH + H+ => NADP+ + Reduced cytochrome c; tissue liver; Km(Cytochrome c) 2.01e-05 ± 2.5e-06 M, concentration(Cytochrome c) 6.5e-05 M, Km(NADPH) 5.9e-06 ± 4e-07 M, specific enz. activity 0.000545 ± 6.167e-05 mol s^-1 g^-1, concentration(NADPH) 5e-05 M
  H+ + Cytochrome c + NADPH => Reduced cytochrome c + NADP+; tissue liver; Km(NADPH) 6.3e-06 ± 6e-07 M, specific enz. activity 0.00109 ± 3.5e-05 mol s^-1 g^-1, concentration(Cytochrome c) 6.5e-05 M, Km(Cytochrome c) 2.17e-05 ± 2.4e-06 M, concentration(NADPH) 5e-05 M
  H+ + Cytochrome c + NADPH => Reduced cytochrome c + NADP+; tissue liver; concentration(Cytochrome c) 6.5e-05 M, Km(Cytochrome c) 1.43e-05 ± 2.8e-06 M, concentration(NADPH) 5e-05 M, specific enz. activity 0.0006 ± 2.333e-05 mol s^-1 g^-1, Km(NADPH) 2.8e-06 ± 6e-07 M
  NADPH + Cytochrome c + H+ => NADP+ + Reduced cytochrome c; tissue liver; Km(Cytochrome c) 1.99e-05 M, specific enz. activity 0.001042 ± 6.833e-05 mol s^-1 g^-1, Km(NADPH) 5.6e-06 M, concentration(Cytochrome c) 6.5e-05 M, concentration(NADPH) 5e-05 M
  NADPH + H+ + Cytochrome c => NADP+ + Reduced cytochrome c; tissue liver; cofactor FAD; Vmax 0.00045 ± 0.0001183 mol s^-1 g^-1, Km(FAD) 2.51e-05 ± 2.6e-06 M, concentration(Cytochrome c) 6.5e-05 M, concentration(NADPH) 5e-05 M
  H+ + Cytochrome c + NADPH => NADP+ + Reduced cytochrome c; tissue liver; cofactor FAD; Km(FAD) 7.8e-06 ± 1.2e-06 M, Vmax 0.0006983 ± 0.00012 mol s^-1 g^-1, concentration(Cytochrome c) 6.5e-05 M, concentration(NADPH) 5e-05 M
  H+ + NADPH + Cytochrome c => NADP+ + Reduced cytochrome c; tissue liver; cofactor FAD; Km(FAD) 8e-07 ± 2e-07 M, Vmax 0.0005383 ± 0.0001083 mol s^-1 g^-1, concentration(NADPH) 5e-05 M, concentration(Cytochrome c) 6.5e-05 M
  H+ + NADPH + Cytochrome c => NADP+ + Reduced cytochrome c; tissue liver; cofactor FAD; concentration(Cytochrome c) 6.5e-05 M, Km(FAD) 1.2e-07 ± 4e-08 M, concentration(NADPH) 5e-05 M, Vmax 0.0008883 ± 0.0001117 mol s^-1 g^-1
Saccharomyces cerevisiae: NADPH---hemoprotein reductase (EC 1.6.2.4), NCP1 (P16603). Source: Differential redox and electron-transfer properties of purified yeast, plant and human NADPH-cytochrome P-450 reductases highly modulate cytochrome P-450 activities (PMID 9990323).
  Cytochrome c + NADPH + H+ => NADP+ + Reduced cytochrome c; cofactor FAD, Riboflavin-5-phosphate; recombinant; 25 °C; Km(NADPH) 3.2e-06 ± 4e-07 M, kcat 200 ± 20 s^-1, concentration(NADPH) 0.00014 M, concentration(Cytochrome c) 0 to 0.0001 M, Km(Cytochrome c) 2.1e-05 ± 3e-06 M
Spinacia oleracea: ferredoxin---NADP+ reductase (EC 1.18.1.2).
  Cytochrome c + NADPH + H+ => NADP+ + Reduced cytochrome c; pH 8.2; Km(NADPH) 5.3e-05 M, Km(Cytochrome c) 6.1e-05 M, concentration(Cytochrome c) 8.8e-05 M